Alkaline ceramidase 3 (Acer3, UniProt F1M6P3)

Organism: not recorded

Reactions catalysed
Dihydroceramide => Sphinganine